Fatty Acid Degradation in Saccharomyces cerevisiae S288C
Subsystem of iMM904, a genome-scale metabolic model of Saccharomyces cerevisiae S288C. It holds 42 reactions and 7 genes.

1. Acetyl CoA C acetyltransferase  dodecanoyl   peroxisomal (ACACT6p), EC 2.3.1.9, 2.3.1.16
   3-Oxotetradecanoyl-CoA + CoA => Acetyl-CoA + Dodecanoyl-CoA (n-C12:0CoA)  (peroxisome/glyoxysome)
   Genes: POT1 [YIL160C]
   Rhea 31093, 31094; KEGG R03858; MetaNetX MNXR95201

2. Acyl CoA oxidase  dodecanoyl CoA   peroxisomal (ACOAO5p)
   Dodecanoyl-CoA (n-C12:0CoA) + O2 => Trans-Dodec-2-enoyl-CoA + Hydrogen peroxide  (peroxisome/glyoxysome)
   Genes: POX1 [YGL205W]
   Rhea 40171, 40174; MetaNetX MNXR95365

3. 3 hydroxyacyl CoA dehydratase  3 hydroxydodecanoyl CoA   peroxisomal (ECOAH5p), EC 4.2.1.17, 4.2.1.74
   (S)-3-Hydroxydodecanoyl-CoA <=> Trans-Dodec-2-enoyl-CoA + H2O  (peroxisome/glyoxysome)
   Genes: FOX2 [YKR009C]
   Rhea 31078, 31075; KEGG R04170; MetaNetX MNXR97890

4. Peroxisomal acyl CoA thioesterase (PTE11x), EC 3.1.2.2
   Dodecanoyl-CoA (n-C12:0CoA) + H2O => CoA + Dodecanoate (n-C12:0) + H+  (peroxisome/glyoxysome)
   Genes: TES1 [YJR019C]
   MetaNetX MNXR99128

5. Acetyl CoA acyltransferase  tetradecanoyl CoA   peroxisomal (ACACT7p), EC 2.3.1.9, 2.3.1.16, 2.3.1.155
   3-Oxohexadecanoyl-CoA + CoA => Acetyl-CoA + Tetradecanoyl-CoA (n-C14:0CoA)  (peroxisome/glyoxysome)
   Genes: POT1 [YIL160C]
   Rhea 18163, 18164; KEGG R03991; MetaNetX MNXR95203

6. Acyl CpA oxidase  tetradecanoyl CoA   peroxisomal (ACOAO6p)
   O2 + Tetradecanoyl-CoA (n-C14:0CoA) => Hydrogen peroxide + Trans-Tetradec-2-enoyl-CoA  (peroxisome/glyoxysome)
   Genes: POX1 [YGL205W]
   Rhea 40183, 40185; MetaNetX MNXR95366

7. 3 hydroxyacyl CoA dehydratase  3 hydroxytetradecanoyl CoA   peroxisomal (ECOAH6p), EC 4.2.1.17, 4.2.1.74
   (S)-3-Hydroxytetradecanoyl-CoA <=> H2O + Trans-Tetradec-2-enoyl-CoA  (peroxisome/glyoxysome)
   Genes: FOX2 [YKR009C]
   Rhea 31173, 31171; KEGG R04740; MetaNetX MNXR97891

8. Peroxisomal acyl CoA thioesterase (PTE7x), EC 3.1.2.2
   H2O + Tetradecanoyl-CoA (n-C14:0CoA) => CoA + H+ + Tetradecanoate (n-C14:0)  (peroxisome/glyoxysome)
   Genes: TES1 [YJR019C]
   MetaNetX MNXR99129

9. Acetyl CoA acyltransferase  hexadecanoyl CoA   peroxisomal (ACACT8p)
   3-Oxooctadecanoyl-CoA + CoA => Acetyl-CoA + Palmitoyl-CoA (n-C16:0CoA)  (peroxisome/glyoxysome)
   Genes: POT1 [YIL160C]
   Rhea 35282, 35280; MetaNetX MNXR95204

10. Acyl CoA oxidase  hexadecanoyl CoA   peroxisomal (ACOAO7p)
   O2 + Palmitoyl-CoA (n-C16:0CoA) => Hydrogen peroxide + Trans-Hexadec-2-enoyl-CoA  (peroxisome/glyoxysome)
   Genes: POX1 [YGL205W]
   Rhea 40169, 40168; MetaNetX MNXR95367

11. 3 hydroxyacyl CoA dehydratase  3 hydroxyhexadecanoyl CoA   peroxisomal (ECOAH7p), EC 4.2.1.17, 4.2.1.74
   (S)-3-Hydroxyhexadecanoyl-CoA <=> H2O + Trans-Hexadec-2-enoyl-CoA  (peroxisome/glyoxysome)
   Genes: FOX2 [YKR009C]
   Rhea 31163, 31166; KEGG R04738; MetaNetX MNXR97892

12. Peroxisomal acyl CoA thioesterase (PTE2x), EC 3.1.2.22, 3.1.2.2
   H2O + Palmitoyl-CoA (n-C16:0CoA) => CoA + H+ + Hexadecanoate (n-C16:0)  (peroxisome/glyoxysome)
   Genes: TES1 [YJR019C]
   Rhea 16648, 16645; KEGG R01274; MetaNetX MNXR99131

13. Acyl CoA oxidase  hexacanoyl CoA   peroxisomal (ACOAO9p)
   Hexacosanoyl CoA n C260CoA + O2 => Hydrogen peroxide + Trans Hexacos 2 enoyl CoA  (peroxisome/glyoxysome)
   Genes: POX1 [YGL205W]
   MetaNetX MNXR95369

14. 3 hydroxyacyl CoA dehydratase  3 hydroxyhexacosyl CoA   peroxisomal (ECOAH11p), EC 4.2.1.17
   H2O + Trans Hexacos 2 enoyl CoA <=> S 3 Hydroxyhexacosyl CoA  (peroxisome/glyoxysome)
   Genes: FOX2 [YKR009C]
   MetaNetX MNXR97884

15. 3 hydroxyacyl CoA dehydrogenase  3 oxohexacosyl CoA   peroxisomal (HACD10p), EC 1.1.1.35
   S 3 Hydroxyhexacosyl CoA + NAD+ <=> 3 Oxohexacosyl CoA + H+ + NADH  (peroxisome/glyoxysome)
   Genes: FOX2 [YKR009C]
   MetaNetX MNXR100542

16. Acetyl CoA acyltransferase  tetracosanoyl CoA   peroxisomal (ACACT9p)
   3 Oxohexacosyl CoA + CoA => Acetyl-CoA + Tetracosanoyl CoA n C240CoA  (peroxisome/glyoxysome)
   Genes: POT1 [YIL160C]
   MetaNetX MNXR95205

17. Fatty acid oxidation  tetradecansoyl CoA   peroxisomal (FAO240p)
   3 CoA + 3 H2O + 3 NAD+ + 3 O2 + Tetracosanoyl CoA n C240CoA => 3 Acetyl-CoA + 3 Hydrogen peroxide + 3 H+ + 3 NADH + Stearoyl-CoA (n-C18:0CoA)  (peroxisome/glyoxysome)
   Genes: FOX2 [YKR009C] and POT1 [YIL160C] and POX1 [YGL205W]
   MetaNetX MNXR99258

18. Acyl CoA oxidase  octadecanoyl CoA   peroxisomal (ACOAO8p)
   O2 + Stearoyl-CoA (n-C18:0CoA) => Hydrogen peroxide + Trans-Octadec-2-enoyl-CoA  (peroxisome/glyoxysome)
   Genes: POX1 [YGL205W]
   Rhea 38974, 38972; MetaNetX MNXR95368

19. 3 hydroxyacyl CoA dehydratase  3 hydroxyoctadecanoyl CoA   peroxisomal (ECOAH8p), EC 4.2.1.134, 4.2.1.17
   (S)-3-Hydroxyoctadecanoyl-CoA <=> H2O + Trans-Octadec-2-enoyl-CoA  (peroxisome/glyoxysome)
   Genes: FOX2 [YKR009C]
   MetaNetX MNXR97893

20. Peroxisomal acyl CoA thioesterase (PTE8x), EC 3.1.2.2
   H2O + Stearoyl-CoA (n-C18:0CoA) => CoA + H+ + Octadecanoate (n-C18:0)  (peroxisome/glyoxysome)
   Genes: TES1 [YJR019C]
   Rhea 30142, 30140; KEGG R08174; MetaNetX MNXR99133

21. Peroxisomal acyl CoA thioesterase (PTE12x)
   H2O + Tetracosanoyl CoA n C240CoA => CoA + H+ + Tetracosanoate n C240  (peroxisome/glyoxysome)
   Genes: TES1 [YJR019C]
   MetaNetX MNXR103326

22. Acetyl CoA C acetyltransferase  octanoyl CoA   peroxisomal (ACACT4p), EC 2.3.1.9, 2.3.1.16
   3-Oxodecanoyl-CoA + CoA => Acetyl-CoA + Octanoyl-CoA (n-C8:0CoA)  (peroxisome/glyoxysome)
   Genes: POT1 [YIL160C]
   Rhea 31087, 31089; KEGG R03778; MetaNetX MNXR95198

23. Fatty acid oxidation  octanoyl CoA   peroxisomal (FAO80p)
   3 CoA + 3 H2O + 3 NAD+ + 3 O2 + Octanoyl-CoA (n-C8:0CoA) => 4 Acetyl-CoA + 3 Hydrogen peroxide + 3 H+ + 3 NADH  (peroxisome/glyoxysome)
   Genes: FOX2 [YKR009C] and POT1 [YIL160C] and POX1 [YGL205W]
   MetaNetX MNXR99261

24. Peroxisomal acyl CoA thioesterase (PTE9x)
   H2O + Octanoyl-CoA (n-C8:0CoA) => CoA + H+ + Octanoate (n-C8:0)  (peroxisome/glyoxysome)
   Genes: TES1 [YJR019C]
   Rhea 30143, 30144; MetaNetX MNXR99140

25. Acetyl CoA C acyltransferase  decanoyl CoA   peroxisomal (ACACT5p), EC 2.3.1.9
   3-Oxododecanoyl-CoA + CoA => Acetyl-CoA + Decanoyl-CoA (n-C10:0CoA)  (peroxisome/glyoxysome)
   Genes: POT1 [YIL160C]
   MetaNetX MNXR95199

26. Acyl CoA oxidase  decanoyl CoA   peroxisomal (ACOAO4p)
   Decanoyl-CoA (n-C10:0CoA) + O2 => Trans-Dec-2-enoyl-CoA + Hydrogen peroxide  (peroxisome/glyoxysome)
   Genes: POX1 [YGL205W]
   MetaNetX MNXR95364

27. 3 hydroxyacyl CoA dehydratase  3 hydroxydecanoyl CoA   peroxisomal (ECOAH4p), EC 4.2.1.17, 4.2.1.74
   (S)-3-Hydroxydecanoyl-CoA <=> Trans-Dec-2-enoyl-CoA + H2O  (peroxisome/glyoxysome)
   Genes: FOX2 [YKR009C]
   Rhea 31193, 31191; KEGG R04744; MetaNetX MNXR97889

28. Peroxisomal acyl CoA thioesterase (PTE10x), EC 3.1.2.2
   Decanoyl-CoA (n-C10:0CoA) + H2O => CoA + Decanoate (n-C10:0) + H+  (peroxisome/glyoxysome)
   Genes: TES1 [YJR019C]
   MetaNetX MNXR99127

29. Fatty acid oxidation (FAO141p_even)
   6 CoA + 6 H2O + 6 NAD+ + NADPH + 6 O2 + Tetradecenoyl-CoA (n-C14:1CoA) => 7 Acetyl-CoA + 6 Hydrogen peroxide + 5 H+ + 6 NADH + NADP+  (peroxisome/glyoxysome)
   Genes: (ECI1 [YLR284C] and FOX2 [YKR009C] and POT1 [YIL160C] and POX1 [YGL205W] and SPS19 [YNL202W]) or (DCI1 [YOR180C] and FOX2 [YKR009C] and POT1 [YIL160C] and POX1 [YGL205W] and SPS19 [YNL202W]) or (DCI1 [YOR180C] and ECI1 [YLR284C] and FOX2 [YKR009C] and POT1 [YIL160C] and POX1 [YGL205W] and SPS19 [YNL202W])
   MetaNetX MNXR99248

30. Fatty acid oxidation (FAO141p_odd)
   6 CoA + 6 H2O + 6 NAD+ + 5 O2 + Tetradecenoyl-CoA (n-C14:1CoA) => 7 Acetyl-CoA + 5 Hydrogen peroxide + 6 H+ + 6 NADH  (peroxisome/glyoxysome)
   Genes: (ECI1 [YLR284C] and FOX2 [YKR009C] and POT1 [YIL160C] and POX1 [YGL205W]) or (DCI1 [YOR180C] and FOX2 [YKR009C] and POT1 [YIL160C] and POX1 [YGL205W])
   MetaNetX MNXR99249

31. Fatty acid oxidation (FAO161p_even)
   7 CoA + 7 H2O + Hexadecenoyl-CoA (n-C16:1CoA) + 7 NAD+ + NADPH + 7 O2 => 8 Acetyl-CoA + 7 Hydrogen peroxide + 6 H+ + 7 NADH + NADP+  (peroxisome/glyoxysome)
   Genes: (ECI1 [YLR284C] and FOX2 [YKR009C] and POT1 [YIL160C] and POX1 [YGL205W] and SPS19 [YNL202W]) or (DCI1 [YOR180C] and FOX2 [YKR009C] and POT1 [YIL160C] and POX1 [YGL205W] and SPS19 [YNL202W]) or (DCI1 [YOR180C] and ECI1 [YLR284C] and FOX2 [YKR009C] and POT1 [YIL160C] and POX1 [YGL205W] and SPS19 [YNL202W])
   MetaNetX MNXR99250

32. Fatty acid oxidation (FAO161p_odd)
   7 CoA + 7 H2O + Hexadecenoyl-CoA (n-C16:1CoA) + 7 NAD+ + 6 O2 => 8 Acetyl-CoA + 6 Hydrogen peroxide + 7 H+ + 7 NADH  (peroxisome/glyoxysome)
   Genes: (ECI1 [YLR284C] and FOX2 [YKR009C] and POT1 [YIL160C] and POX1 [YGL205W]) or (DCI1 [YOR180C] and FOX2 [YKR009C] and POT1 [YIL160C] and POX1 [YGL205W])
   MetaNetX MNXR99251

33. Fatty acid oxidation (FAO181p_even)
   8 CoA + 8 H2O + 8 NAD+ + NADPH + 8 O2 + Octadecenoyl-CoA (n-C18:1CoA) => 9 Acetyl-CoA + 8 Hydrogen peroxide + 7 H+ + 8 NADH + NADP+  (peroxisome/glyoxysome)
   Genes: (ECI1 [YLR284C] and FOX2 [YKR009C] and POT1 [YIL160C] and POX1 [YGL205W] and SPS19 [YNL202W]) or (DCI1 [YOR180C] and FOX2 [YKR009C] and POT1 [YIL160C] and POX1 [YGL205W] and SPS19 [YNL202W]) or (DCI1 [YOR180C] and ECI1 [YLR284C] and FOX2 [YKR009C] and POT1 [YIL160C] and POX1 [YGL205W] and SPS19 [YNL202W])
   MetaNetX MNXR99252

34. Fatty acid oxidation (FAO181p_odd)
   8 CoA + 8 H2O + 8 NAD+ + 7 O2 + Octadecenoyl-CoA (n-C18:1CoA) => 9 Acetyl-CoA + 7 Hydrogen peroxide + 8 H+ + 8 NADH  (peroxisome/glyoxysome)
   Genes: (ECI1 [YLR284C] and FOX2 [YKR009C] and POT1 [YIL160C] and POX1 [YGL205W]) or (DCI1 [YOR180C] and FOX2 [YKR009C] and POT1 [YIL160C] and POX1 [YGL205W])
   MetaNetX MNXR99253

35. Fatty acid oxidation (FAO182p_eveneven)
   8 CoA + 8 H2O + 8 NAD+ + 2 NADPH + 8 O2 + Octadecynoyl CoA n C182CoA => 9 Acetyl-CoA + 8 Hydrogen peroxide + 6 H+ + 8 NADH + 2 NADP+  (peroxisome/glyoxysome)
   Genes: (DCI1 [YOR180C] and FOX2 [YKR009C] and POT1 [YIL160C] and POX1 [YGL205W] and SPS19 [YNL202W]) or (ECI1 [YLR284C] and FOX2 [YKR009C] and POT1 [YIL160C] and POX1 [YGL205W] and SPS19 [YNL202W]) or (DCI1 [YOR180C] and ECI1 [YLR284C] and FOX2 [YKR009C] and POT1 [YIL160C] and POX1 [YGL205W] and SPS19 [YNL202W])
   MetaNetX MNXR99254

36. Fatty acid oxidation (FAO182p_evenodd)
   8 CoA + 8 H2O + 8 NAD+ + NADPH + 7 O2 + Octadecynoyl CoA n C182CoA => 9 Acetyl-CoA + 7 Hydrogen peroxide + 7 H+ + 8 NADH + NADP+  (peroxisome/glyoxysome)
   Genes: (ECI1 [YLR284C] and FOX2 [YKR009C] and POT1 [YIL160C] and POX1 [YGL205W] and SPS19 [YNL202W]) or (DCI1 [YOR180C] and FOX2 [YKR009C] and POT1 [YIL160C] and POX1 [YGL205W] and SPS19 [YNL202W])
   MetaNetX MNXR99255

37. Fatty acid oxidation (FAO182p_oddodd)
   8 CoA + 8 H2O + 8 NAD+ + 6 O2 + Octadecynoyl CoA n C182CoA => 9 Acetyl-CoA + 6 Hydrogen peroxide + 8 H+ + 8 NADH  (peroxisome/glyoxysome)
   Genes: (ECI1 [YLR284C] and FOX2 [YKR009C] and POT1 [YIL160C] and POX1 [YGL205W]) or (DCI1 [YOR180C] and FOX2 [YKR009C] and POT1 [YIL160C] and POX1 [YGL205W])
   MetaNetX MNXR99256

38. 3 hydroxyacyl CoA dehydrogenase  3 oxodecanoyl CoA   peroxisomal (HACD4p), EC 1.1.1.35, 1.1.1.211
   3-Oxodecanoyl-CoA + H+ + NADH <=> (S)-3-Hydroxydecanoyl-CoA + NAD+  (peroxisome/glyoxysome)
   Genes: FOX2 [YKR009C]
   Rhea 31190, 31187; KEGG R04743; MetaNetX MNXR100545

39. 3 hydroxyacyl CoA dehydrogenase  3 oxodecanoyl CoA   peroxisomal (HACD5p), EC 1.1.1.35, 1.1.1.211
   3-Oxododecanoyl-CoA + H+ + NADH <=> (S)-3-Hydroxydodecanoyl-CoA + NAD+  (peroxisome/glyoxysome)
   Genes: FOX2 [YKR009C]
   Rhea 31182, 31181; KEGG R04741; MetaNetX MNXR100546

40. 3 Hydroxyacyl CoA dehydrogenase  3 oxotetradecanoyl CoA   peroxisomal (HACD6p), EC 1.1.1.35, 1.1.1.211
   3-Oxotetradecanoyl-CoA + H+ + NADH <=> (S)-3-Hydroxytetradecanoyl-CoA + NAD+  (peroxisome/glyoxysome)
   Genes: FOX2 [YKR009C]
   Rhea 31169, 31167; KEGG R04739; MetaNetX MNXR100547

41. 3 hydroxyacyl CoA dehydrogenase  3 oxohexadecanoyl CoA   peroxisomal (HACD7p), EC 1.1.1.35, 1.1.1.211
   3-Oxohexadecanoyl-CoA + H+ + NADH <=> (S)-3-Hydroxyhexadecanoyl-CoA + NAD+  (peroxisome/glyoxysome)
   Genes: FOX2 [YKR009C]
   Rhea 31161, 31160; KEGG R04737; MetaNetX MNXR100548

42. 3 hydroxyacyl CoA dehydrogenase  3 oxooctadecanoyl CoA   peroxisomal (HACD8p), EC 1.1.1.35
   3-Oxooctadecanoyl-CoA + H+ + NADH <=> (S)-3-Hydroxyoctadecanoyl-CoA + NAD+  (peroxisome/glyoxysome)
   Genes: FOX2 [YKR009C]
   MetaNetX MNXR100549

Genes: POT1, POX1, FOX2, ECI1, SPS19, DCI1, TES1